A KEGG ortholog group

Functional classification:
KEGG Orthology (KO) > Brite Hierarchies > Protein families: signaling and cellular processes > Transporters
Transporters > Other transporters > Transmembrane electron carriers

Name of this ortholog: polysulfide reductase chain C
KEGG ortholog K16294
Symbol: psrC

Cross-references:
COG: COG3301
TC: 5.A.3.5

References:
Krafft T et al. The function of Wolinella succinogenes psr genes in electron transport with polysulphide as the terminal electron acceptor. Eur J Biochem 230:601-6 (1995) PMID:7607234
